A KEGG module

[Reaction steps]
1) UDP-N-acetyl-alpha-D-glucosamine => UDP-2-acetamido-4-dehydro-2,6-dideoxyglucose. UDP-N-acetyl-alpha-D-glucosamine <=> UDP-2-acetamido-4-dehydro-2,6-dideoxyglucose + H2O (R10266, EC 4.2.1.135); catalysed by UDP-N-acetylglucosamine 4,6-dehydratase (wbpM, wbgZ, K24300), UDP-N-acetylglucosamine 4,6-dehydratase (pdeG, K28372).
2) UDP-2-acetamido-4-dehydro-2,6-dideoxyglucose => UDP-2-acetamido-2,6-dideoxy-alpha-D-glucose. UDP-2-acetamido-4-dehydro-2,6-dideoxyglucose + NADPH + H+ <=> UDP-2-acetamido-2,6-dideoxy-alpha-D-glucose + NADP+ (R12556, EC 1.1.1.426, 1.1.1.-); catalysed by UDP-N-acetyl-alpha-D-quinovosamine dehydrogenase (wbpV, wreQ, K24310), UDP-4-keto-6-deoxy-GlcNAc-4-reductase (preQ, K24311). Alternatively: UDP-2-acetamido-4-dehydro-2,6-dideoxyglucose + NADH + H+ <=> UDP-2-acetamido-2,6-dideoxy-alpha-D-glucose + NAD+ (R12760, EC 1.1.1.426); catalysed by UDP-N-acetyl-alpha-D-quinovosamine dehydrogenase (wbpV, wreQ, K24310).

[Required orthologs, block by block]
1) UDP-N-acetylglucosamine 4,6-dehydratase (wbpM, wbgZ, K24300) or UDP-N-acetylglucosamine 4,6-dehydratase (pdeG, K28372)
2) UDP-N-acetyl-alpha-D-quinovosamine dehydrogenase (wbpV, wreQ, K24310) or UDP-4-keto-6-deoxy-GlcNAc-4-reductase (preQ, K24311)

[Logical definition]
(K24300,K28372) (K24310,K24311)

[Organisms with the complete set]
  529 genomes: Bacteria 520, Other 9
  Including Enterobacter asburiae L1, Enterobacter ludwigii EN-119, Enterobacter chengduensis, Enterobacter sp. SGAir0187, Enterobacter bugandensis, Enterobacter adelaidei

Name of this module: UDP-QuiNAc biosynthesis, UDP-GlcNAc => UDP-QuiNAc
KEGG module M01009
Class: Pathway modules > Glycan metabolism > Nucleotide sugar biosynthesis

[Pathways]
  O-Antigen nucleotide sugar biosynthesis (map00541)
  Metabolic pathways (map01100)
  Biosynthesis of nucleotide sugars (map01250)

[References]
  Li T et al. In vitro biosynthesis and chemical identification of UDP-N-acetyl-d-quinovosamine (UDP-d-QuiNAc). J Biol Chem 289:18110-20 (2014) doi:10.1074/jbc.M114.555862
  Hwang S et al. The Biosynthesis of UDP-D-QuiNAc in Bacillus cereus ATCC 14579. PLoS One 10:e0133790 (2015) doi:10.1371/journal.pone.0133790
